FRMD4A (Homo sapiens): relations recorded in Comparative Toxicogenomics Database
Pathway Commons computed the links between genes from records about chemicals. Many just mean that two genes share a chemical or a treatment in the cited papers.

FRMD4A has its expression controlled by INS [PMID 28628672]; NOG [PMID 27188386]; TGFB1 [PMID 30165855].
FRMD4A is affected by 17beta-estradiol [PMID 30165855]; 17beta-hydroxy-5alpha-androstan-3-one [PMID 29581250]; 3-isobutyl-1-methyl-7H-xanthine [PMID 28628672]; 4,4'-sulfonyldiphenol [PMID 28628672]; Aflatoxin B2 alpha [PMID 30157460]; Arsenic [PMID 31135185]; CGP 52608 [PMID 28238834]; FR900359 [PMID 37730182]; N(alpha)-methyl-L-tryptophan [PMID 31054353]; N-methyl-4-phenylpyridinium [PMID 24810058]; S-(1,2-dichlorovinyl)-L-cysteine [PMID 35811015]; aflatoxin B1 [PMID 27153756]; all-trans-retinoic acid [PMID 21934132]; benzo[a]pyrene [PMID 27901495, 30157460]; benzo[e]pyrene [PMID 30157460]; bisphenol A [PMID 28628672, 31601247]; bisphenol F [PMID 28628672]; butanal [PMID 26079696]; cisplatin [PMID 19561079]; cobalt dichloride [PMID 19320972]; crotonaldehyde [PMID 20471460]; dexamethasone [PMID 25136773, 28628672]; dorsomorphin [PMID 27188386]; doxorubicin [PMID 29803840]; entinostat [PMID 27188386].
FRMD4A is affected by formaldehyde [PMID 20655997]; fulvestrant [PMID 31601247]; hydrogen peroxide [PMID 20044591]; indometacin [PMID 28628672]; lead(0) [PMID 31636367]; lipopolysaccharide [PMID 35811015]; melphalan [PMID 22363485]; menadione [PMID 20044591]; methapyrilene [PMID 30157460]; methyl methanesulfonate [PMID 23649840]; methylmercury chloride [PMID 28001369]; nickel atom [PMID 25583101]; nickel sulfate [PMID 22714537]; paracetamol [PMID 21420995]; pentanal [PMID 26079696]; phenylmercury acetate [PMID 27188386]; polychlorobiphenyl [PMID 21334430]; progesterone [PMID 18070364]; silicon dioxide [PMID 25895662]; sodium arsenite [PMID 28589171]; sunitinib [PMID 31533062]; temozolomide [PMID 31758290]; trichostatin A [PMID 24935251]; tunicamycin [PMID 22378314]; urethane [PMID 28818685].
FRMD4A is affected by valproic acid [PMID 24935251, 25979313, 28001369, 29154799]; vorinostat [PMID 27188386].
FRMD4A is in a complex with RORA.